Pathway figure: Signaling pathways and therapeutic targets
Paper: Recent Advances in Basic Research for Brain Arteriovenous Malformation. Leandro Barbosa Do Prado, et al. Int J Mol Sci. 2019 Nov;20(21):5324. PMC6862668, F1
Automatic matches of the figure's words to Homo sapiens gene names (unchecked): VEGFA, BMP10, HT, PTEN, ENG, KRAS

Caption: Signaling pathways and therapeutic targets. Normally, BMP9/TGFβ1 regulates angiogenesis through binding to ALK1/ENG to phosphorylate SMAD and increase PTEN activity, which in turn reduces PI3K signaling (blue lines and arrows). BMPs can also signal through MEK/ERK. In HHT (brown lines and arrows), mutation of ALK1 or ENG reduces pSMAD and PETN, resulting in increased PI3K activity or pERK level, causing AVM development. In sporadic AVM cases (red line and arrows), activating mutation in genes in the MAPK-ERK signaling pathway, such as KRAS, BRAF, and MAP2K1, increases the level of pERK, leading to AVM development or progression. The upregulation of PI3K may enhance AVM progression through exacerbation of angiogenesis in HHT. The genes in red can be tested as therapeutic targets.
